Type: complex
Organism: Homo sapiens

Curated causal relations that act on it:
- ESCRT-0 complex (complex: STAM, HGS) up-regulates the quantity of [this complex] by binding.
  Evidence (PMID 22361144; Homo sapiens): ESCRT-I is a soluble hetero-tetramer consisting of Vps23/TSG101, Vps28, Vps37(A–D) and Mvb12(A,B) or ubiquitin-associated protein 1 (UBAP1) (Figure 2). Its efficient recruitment from the cytoplasm to endosomes requires protein–protein interactions with the ESCRT-0 complex. UBAP1-containing ESCRT-I appears to be more specific for MVB sorting, whereas Mvb12A/B-containing ESCRT-I also functions during HIV budding.
- TSG101 (Tumor susceptibility gene 101 protein) is a component of [this complex].
  Evidence (PMID 22405001; Homo sapiens): Here we show that ubiquitin associated protein 1 (UBAP1), a subunit of human ESCRT-I, coassembles in a stable 1:1:1:1 complex with Vps23/TSG101, VPS28, and VPS37. The X-ray crystal structure of the C-terminal region of UBAP1 reveals a domain that we describe as a solenoid of overlapping UBAs (SOUBA).
- UBAP1 (Ubiquitin-associated protein 1) is a component of [this complex].
  Evidence (PMID 22405001; Homo sapiens): Here we show that ubiquitin associated protein 1 (UBAP1), a subunit of human ESCRT-I, coassembles in a stable 1:1:1:1 complex with Vps23/TSG101, VPS28, and VPS37. The X-ray crystal structure of the C-terminal region of UBAP1 reveals a domain that we describe as a solenoid of overlapping UBAs (SOUBA).
- VPS28 (Vacuolar protein sorting-associated protein 28 homolog) is a component of [this complex].
  Evidence (PMID 22405001; Homo sapiens): Here we show that ubiquitin associated protein 1 (UBAP1), a subunit of human ESCRT-I, coassembles in a stable 1:1:1:1 complex with Vps23/TSG101, VPS28, and VPS37. The X-ray crystal structure of the C-terminal region of UBAP1 reveals a domain that we describe as a solenoid of overlapping UBAs (SOUBA).
- VPS37A (Vacuolar protein sorting-associated protein 37A) is a component of [this complex].
  Evidence (PMID 22405001; Homo sapiens): Here we show that ubiquitin associated protein 1 (UBAP1), a subunit of human ESCRT-I, coassembles in a stable 1:1:1:1 complex with Vps23/TSG101, VPS28, and VPS37. The X-ray crystal structure of the C-terminal region of UBAP1 reveals a domain that we describe as a solenoid of overlapping UBAs (SOUBA).

Regulated entity: ESCRT-I complex, VPS37A-UBAP1 variant
Identifier: SIGNOR-C607
Members: UBAP1, VPS28, TSG101, VPS37A